Candidate Homo sapiens genes, from OCR of the figure and alias matching: IL2, NFKB1, SLC22A7, STAT5A, STAT5B, TRA, TRB, TRD, TRG

Caption: Population dynamics and maintenance of Treg cells in NLTs. During an adaptive immune response in NLT (e.g., in the central nervous system during EAE) conventional T cells (Teff) infiltrate the target tissue and expand providing sufficient IL-2 to also drive the differentiation and expansion of Treg cells. After contraction of the conventional effector T cell (Teff) population (due to active regulation by Treg cells), IL-2 becomes limiting and persisting Treg cells likely depend on alternative signals for self-renewal. Here, signals that activate the NF-κB pathway might be important cues not only for NLT function but also for their maintenance (). TCR triggering of Treg cells and downstream modulation of the TCR signal by the transcriptional modulator IRF4 is a non-redundant event in the differentiation of central Treg cells (cTreg) in secondary lymphoid tissues into effector Treg cells (eTreg) in the inflamed tissue. The requirement of the TCR signal and other cues in NLT Treg cells that reside in specific niches over extended periods of time needs to be determined and likely depends on the anatomical niche that might then also drive a distinct functional specialization of NLT Treg cells.
Paper: Stability and Maintenance of Foxp3+ Treg Cells in Non-lymphoid Microenvironments. Thomas Korn, et al. Front Immunol. 2019;10:2634. PMC6868061, F1
Pathway figure: Population dynamics and maintenance of Treg cells in NLTs
